Reaction: NAD+ + H2O + trans-2-Methyl-5-isopropylhexa-2,5-dienal <-> NADH + H+ + trans-2-Methyl-5-isopropylhexa-2,5-dienoic acid (SABIO-RK)